MNXR159821: O6 antigen polymerase periplasm

Reaction: O6 antigen x2 undecaprenyl diphosphate (MNXM1093451) + O6 antigen undecaprenyl diphosphate (MNXM1093455) = O6 antigen x3 undecaprenyl diphosphate (MNXM1093452) + undecaprenyl diphosphate (MNXM1364680)
Not balanced or not checked.
Compounds:
- O6 antigen x2 undecaprenyl diphosphate (MNXM1093451; biggM:o6a2und)
- O6 antigen undecaprenyl diphosphate (MNXM1093455; biggM:o6aund)
- O6 antigen x3 undecaprenyl diphosphate (MNXM1093452; biggM:o6a3und)
- undecaprenyl diphosphate (MNXM1364680; chebi:53042), C55H92O7P2, charge 0, SMILES CC(C)=CCCC(C)=CCCC(C)=CCCC(C)=CCCC(C)=CCCC(C)=CCCC(C)=CCCC(C)=CCCC(C)=CCCC(C)=CCCC(C)=CCOP(=O)(O)OP(=O)(O)O

The same reaction in each source database:
- BiGG O6AP2pp (O6 antigen polymerase periplasm): H+ + Undecaprenyl diphosphate + O6 antigen x3 undecaprenyl diphosphate C157H270N2O76P2 = O6 antigen undecaprenyl diphosphate C89H150N2O32P2 + O6 antigen x2 undecaprenyl diphosphate C123H210NO54P2
